Pathway: molybdopterin biosynthesis
Organism: Yersinia pestis

Class: Cofactor biosynthesis

Member: GTP 3',8-cyclase, gene moaA (YPO1159), UniProt Q8ZGW5, EC 4.1.99.22
  GTP + AH2 + S-adenosyl-L-methionine = (8S)-3',8-cyclo-7,8-dihydroguanosine 5'-triphosphate + 5'-deoxyadenosine + L-methionine + A + H(+) [RHEA:49576]
  Cofactors: [4Fe-4S] cluster
  Function: Catalyzes the cyclization of GTP to (8S)-3',8-cyclo-7,8-dihydroguanosine 5'-triphosphate.
  Evidence for the pathway: by sequence model
Member: Cyclic pyranopterin monophosphate synthase, gene moaC (YPO1160), UniProt Q8ZGW4, EC 4.6.1.17
  (8S)-3',8-cyclo-7,8-dihydroguanosine 5'-triphosphate = cyclic pyranopterin phosphate + diphosphate [RHEA:49580]
  Function: Catalyzes the conversion of (8S)-3',8-cyclo-7,8-dihydroguanosine 5'-triphosphate to cyclic pyranopterin monophosphate (cPMP).
  Evidence for the pathway: by sequence model
Member: Molybdopterin synthase catalytic subunit, gene moaE (YPO1162), UniProt Q8ZGW2, EC 2.8.1.12
  2 [molybdopterin-synthase sulfur-carrier protein]-C-terminal-Gly-aminoethanethioate + cyclic pyranopterin phosphate + H2O = molybdopterin + 2 [molybdopterin-synthase sulfur-carrier protein]-C-terminal Gly-Gly + 2 H(+) [RHEA:26333]
  Function: Converts molybdopterin precursor Z into molybdopterin. This requires the incorporation of two sulfur atoms into precursor Z to generate a dithiolene group. The sulfur is provided by MoaD (By similarity).
